Equation: 4-(gamma-L-glutamylamino)butanoyl-[BtrI ACP] + FMNH2 + O2 = 4-(gamma-L-glutamylamino)-(2S)-2-hydroxybutanoyl-[BtrI ACP] + FMN + H2O + H(+)
Left side:
- 4-(gamma-L-glutamylamino)butanoyl-[BtrI ACP]: GENERIC:13745; reactive part O-[S-4-(gamma-L-glutamylamino)butanoylpantetheine-4'-phosphoryl]serine residue (CHEBI:137998)
- FMNH2 [FMNH2(2−)]: CHEBI:57618; formula C17H21N4O9P, charge -2; SMILES Cc1cc2c(cc1C)N(C[C@H](O)[C@H](O)[C@H](O)COP(=O)([O-])[O-])c1[nH]c(=O)[nH]c(=O)c1N2
- O2 [dioxygen]: CHEBI:15379; formula O2, charge 0; SMILES O=O
Right side:
- 4-(gamma-L-glutamylamino)-(2S)-2-hydroxybutanoyl-[BtrI ACP]: GENERIC:13743; reactive part O-[S-4-(gamma-L-glutamylamino)-(2S)-2-hydroxybutanoylpantetheine-4'-phosphoryl]serine residue (CHEBI:137999)
- FMN [FMN(3−)]: CHEBI:58210; formula C17H18N4O9P, charge -3; SMILES Cc1cc2nc3c(=O)[n-]c(=O)nc-3n(C[C@H](O)[C@H](O)[C@H](O)COP(=O)([O-])[O-])c2cc1C
- H2O [water]: CHEBI:15377; formula H2O, charge 0; SMILES O
- H(+) [hydron]: CHEBI:15378; formula H, charge 1; SMILES [H+]
Reaction SMILES (left to right): *N[C@@H](COP(=O)([O-])OCC(C)(C)[C@@H](O)C(=O)NCCC(=O)NCCSC(=O)CCCNC(=O)CC[C@H]([NH3+])C(=O)[O-])C(*)=O.CC1=C(C)C=C2C(=C1)NC1=C(NC(=O)NC1=O)N2C[C@H](O)[C@H](O)[C@H](O)COP(=O)([O-])[O-].O=O>>*N[C@@H](COP(=O)([O-])OCC(C)(C)[C@@H](O)C(=O)NCCC(=O)NCCSC(=O)[C@@H](O)CCNC(=O)CC[C@H]([NH3+])C(=O)[O-])C(*)=O.CC1=C(C)C=C2C(=C1)/N=C1/C(=O)[N-]C(=O)N=C1N2C[C@H](O)[C@H](O)[C@H](O)COP(=O)([O-])[O-].[H]O[H].[H+]
Status: approved, chemically balanced.

Enzymes curated in Swiss-Prot (2 proteins, 1 organisms):
- Niallia circulans (Bacillus circulans): btrV (Q4H4E3; experimental; PMID:15975512); btrO (Q4H4E5; experimental; PMID:15975512)

Literature: PMID:15975512, PMID:17462573

Enzyme classification: EC 1.14.14.13, 4-(gamma-L-glutamylamino)butanoyl-[BtrI acyl-carrier protein] monooxygenase
Cross-references: MetaCyc RXN-13216; KEGG R08908
Rhea entry RHEA:53960.
